Current proposed mechanisms of amino acid sensing by mTORC1 Amino acids are imported into the cells via various amino acid transporters and activate mTORC1 either by amino acid metabolites or by undefined membrane/intracellular amino acid sensor(s)
Mechanisms of amino acid sensing in mTOR signaling pathway. Eunjung Kim. Nutr Res Pract. 2009 Spring;3(1):64-71. PMC2788159, F2

Current proposed mechanisms of amino acid sensing by mTORC1 Amino acids are imported into the cells via various amino acid transporters and activate mTORC1 either by amino acid metabolites or by undefined membrane/intracellular amino acid sensor(s). Figure depicts a case of L-leucine (for details, see text). AT: aminotransferase; α-KIC: α-ketoisocaproic acid; BCKDH: branched-chain α-ketoacid dehydrogenase; GDH: glutamate dehydrogenase; AOAA: aminooxyacetic acid

Candidate Homo sapiens genes, from OCR of the figure and alias matching: TSC2, TSC1, RHEB
